Organism: Blochmanniella floridana

Sub-pathway: D-ribose 5-phosphate from D-ribulose 5-phosphate (non-oxidative stage)
Step 1 of 1: Ribose-5-phosphate isomerase A, gene rpiA (Bfl256), UniProt Q7VRG1, EC 5.3.1.6
  aldehydo-D-ribose 5-phosphate = D-ribulose 5-phosphate [RHEA:14657]
  Function: Catalyzes the reversible conversion of ribose-5-phosphate to ribulose 5-phosphate.
  Evidence for the pathway: by sequence model

Sub-pathway: D-glyceraldehyde 3-phosphate and beta-D-fructose 6-phosphate from D-ribose 5-phosphate and D-xylulose 5-phosphate (non-oxidative stage)
Step 2 of 3: Transaldolase, gene tal (Bfl515), UniProt Q7VRT4, EC 2.2.1.2
  D-sedoheptulose 7-phosphate + D-glyceraldehyde 3-phosphate = D-erythrose 4-phosphate + beta-D-fructose 6-phosphate [RHEA:17053]
  Location: Cytoplasm
  Evidence for the pathway: by sequence model

Sub-pathway: D-ribulose 5-phosphate from D-glucose 6-phosphate (oxidative stage)
Step 2 of 3: 6-phosphogluconolactonase, gene pgl (Bfl341), UniProt Q7VR81, EC 3.1.1.31
  6-phospho-D-glucono-1,5-lactone + H2O = 6-phospho-D-gluconate + H(+) [RHEA:12556]
  Function: Catalyzes the hydrolysis of 6-phosphogluconolactone to 6-phosphogluconate.
  Evidence for the pathway: by sequence model

Pathway: pentose phosphate pathway (carbohydrate degradation) in Blochmanniella floridana.
